# PDGF receptor alpha - PDGF-CC complex
Organism: Homo sapiens
Complex Portal accession: CPX-2887
Also called: PDGFRA-PDGFC heterotetramer; PDGFRA-PDGFC complex; PDGFR alpha - PDGF-CC heterotetramer; PDGFR alpha - PDGF-CC complex; PDGF receptor alpha - PDGF-CC heterotetramer
Assembly: Heterotetramer

Platelet-derived growth factor (PDGF) receptor alpha (PDGFRalpha) that is activated by its bound ligand, PDGF C-chain. PDGFRalpha is a tyrosine-protein kinase that acts as a cell-surface receptor for PDGFC, and its related A- and B-chains, PDGFA (P04085) and PDGFB (P01127). It autophosphorylates on multiple tyrosines upon ligand binding initiating several signalling cascades and phosphorylation of downstream targets. Is a potent mitogen for cells of mesenchymal origin. Plays an essential role in the regulation of embryonic development, cell proliferation, cell migration, survival and chemotaxis. Required for normal skeleton formation during embryonic development, especially for normal development of the craniofacial skeleton and for normal development of the palate. Required for normal skin morphogenesis during embryonic development. Plays an important role in wound healing, where it appears to be involved in three stages: inflammation, proliferation and remodeling. Plays an important role in angiogenesis and blood vessel development. Involved in fibrotic processes, in which transformation of interstitial fibroblasts into myofibroblasts plus collagen deposition occurs. The CUB domain has mitogenic activity in coronary artery smooth muscle cells, suggesting a role beyond the maintenance of the latency of the PDGF domain. In the nucleus, PDGFC seems to have additional function.

Properties: Heterotetramer, consisting of a dimeric ligand, PDGF-CC (CPX-2879), and a receptor, PDGFRalpha, that dimerises upon ligand binding.

Gene Ontology: platelet-derived growth factor receptor binding (GO:0005161); platelet-derived growth factor receptor-alpha signaling pathway (GO:0035790); growth factor activity (GO:0008083); platelet-derived growth factor receptor-ligand complex (GO:1990270); platelet-derived growth factor alpha-receptor activity (GO:0005018); peptidyl-tyrosine autophosphorylation (GO:0038083)

Components:
PDGFRA (Platelet-derived growth factor receptor alpha, UniProt P16234), 2 copies
PDGFC (Platelet-derived growth factor C, UniProt Q9NRA1), 2 copies

Disease: Gastrointestinal stromal tumor (GIST) [MONDO:0011719]: the most common mesenchymal neoplasm of the gastrointestinal (GI) tract, typically presenting in adults over the age of 40 (mean age 63), and only rarely in children, in various regions of the GI tract, most commonly the stomach or small intestine but also less commonly in the esophagus, appendix, rectum and colon. GISTs can be asymptomatic or present with various non-specific signs, depending on the location and size of tumor, such as loss of appetite, anemia, weight loss, fatigue, abdominal discomfort or fullness, nausea, vomiting, as well as an abdominal mass, blood in stool, and intestinal obstruction.; Hypereosinophilic syndrome [EFO:1001467]: constitutes a rare and heterogeneous group of disorders, defined as persistent and marked blood eosinophilia and/or tissue eosinophilia associated with a wide range of clinical manifestations reflecting eosinophil-induced tissue/organ damage.
EC: 2.7.10.1
Evidence: physical interaction evidence used in manual assertion (ECO:0000353); intact:EBI-9080206
References: PMID 15207811